Amino sugar and nucleotide sugar metabolism in an unnamed organism
Subsystem of iRhto1108C (BioModels MODEL2408140001), a genome-scale metabolic model of an unnamed organism. It holds 23 reactions and 38 genes.
The model assigns no subsystems; reactions are grouped by the KEGG pathway of their KEGG reaction, so a group may be only a fragment of its pathway.

1. galactokinase (GALKi_c), EC 2.7.1.6
   ATP + D-galactose → ADP + alpha-D-galactose 1-phosphate + H+  (cytoplasm)
   Genes: GAL1

2. galactose-1-phosphate uridylyltransferase (GALT_c), EC 2.7.7.12
   alpha-D-galactose 1-phosphate + H+ + UTP → diphosphate + UDP-D-galactose  (cytoplasm)
   Genes: GAL7

3. UDPglucose 4-epimerase (UDPG4E_c), EC 5.1.3.2
   UDP-D-glucose ⇌ UDP-D-galactose  (cytoplasm)
   Genes: GAL10

4. UDPglucose--hexose-1-phosphate uridylyltransferase (UGLT_c), EC 2.7.7.12
   alpha-D-galactose 1-phosphate + UDP-D-glucose → D-glucose 1-phosphate + UDP-D-galactose  (cytoplasm)
   Genes: GAL7

5. UTP-glucose-1-phosphate uridylyltransferase (GALUi_c), EC 2.7.7.9
   D-glucose 1-phosphate + H+ + UTP ⇌ diphosphate + UDP-D-glucose  (cytoplasm)
   Genes: UGP1

6. UDP-D-glucose 6-dehydrogenase (UDPGD_c), EC 1.1.1.22
   H2O + 2 NAD + UDP-D-glucose → 3 H+ + 2 NADH + UDP-D-glucuronate  (cytoplasm)
   Genes: rt3408

7. UDP-D-glucuronate carboxy-lyase (UDP-D-xylose-forming) (UDPGLDC_c), EC 4.1.1.35
   H+ + UDP-D-glucuronate → CO2 + UDP-D-xylose  (cytoplasm)
   Genes: rt7050

8. hexokinase (D-mannose:ATP) (HEX4_c), EC 2.7.1.1
   ATP + D-mannose → ADP + H+ + D-mannose 6-phosphate  (cytoplasm)
   Genes: HXK2

9. phosphomannomutase (PMANM_c), EC 5.4.2.8
   D-mannose 1-phosphate ⇌ D-mannose 6-phosphate  (cytoplasm)
   Genes: SEC53

10. mannose-1-phosphate guanylyltransferase (MAN1PT_c), EC 2.7.7.13
   GTP + H+ + D-mannose 1-phosphate → GDP-alpha-D-mannose + diphosphate  (cytoplasm)
   Genes: PSA1

11. GPD-D-mannose dehydratase (GMAND_c), EC 4.2.1.47
   GDP-alpha-D-mannose → GDP-4-dehydro-6-deoxy-D-mannose + H2O  (cytoplasm)
   Genes: rt2621 or rt3255

12. phosphoglucosamine mutase (PGAMT_c), EC 5.4.2.3
   alpha-D-glucosamine 1-phosphate ⇌ alpha-D-glucosamine 6-phosphate  (cytoplasm)
   Genes: PCM1

13. glucosamine-6-phosphate deaminase (G6PDA_c), EC 3.5.99.6
   alpha-D-glucosamine 6-phosphate + H2O → D-fructose 6-phosphate + ammonium  (cytoplasm)

14. glutamine-fructose-6-phosphate transaminase (GF6PTA_c), EC 2.6.1.16
   D-fructose 6-phosphate + L-glutamine → alpha-D-glucosamine 6-phosphate + L-glutamate  (cytoplasm)
   Genes: rt3730 and GFA1

15. N-acetylglucosamine-6-phosphate synthase (ACGAM6PS_c), EC 2.3.1.4
   acetyl-CoA + alpha-D-glucosamine 6-phosphate ⇌ N-acetyl-D-glucosamine 6-phosphate + CoA + H+  (cytoplasm)
   Genes: GNA1

16. phosphoacetylglucosamine mutase (ACGAMPM_c), EC 5.4.2.3
   N-acetyl-D-glucosamine 6-phosphate ⇌ N-acetyl-alpha-D-glucosamine 1-phosphate  (cytoplasm)
   Genes: PCM1

17. UDP-N-acetylglucosamine diphosphorylase (UAGDP_c), EC 2.7.7.23
   N-acetyl-alpha-D-glucosamine 1-phosphate + H+ + UTP ⇌ diphosphate + UDP-N-acetyl-alpha-D-glucosamine  (cytoplasm)
   Genes: QRI1

18. chitin synthase (CHTNS_c), EC 2.4.1.16
   UDP-N-acetyl-alpha-D-glucosamine → chitin + H+ + UDP  (cytoplasm)
   Genes: CHS3 or CHS2 or rt0540 or rt6592 or rt7460 or CHS1,CHS2 or rt0144 or rt1388

19. chitin deacetylase (CHTNDA_c), EC 3.5.1.41
   chitin [cytoplasm] + H2O [cytoplasm] → acetate [cytoplasm] + chitosan [cell envelope] + H+ [cytoplasm]
   Genes: CDA1 or CDA2 or rt4385 or rt6255 or rt0089

20. chitosanase (CHITOSNSE_c), EC 3.2.1.132
   chitosan [cell envelope] + H2O [cytoplasm] → glucosaminide [cytoplasm]
   Genes: rt2528

21. chitin hydrolase (CHTNH_e), EC 3.2.1.14
   chitin + H2O → N-acetyl-D-glucosamine  (extracellular)
   Genes: rt4171 or rt4186 or CTS2 or rt5596 or rt5734 or rt6409

22. chitin hydrolase (CHTNH_v), EC 3.2.1.14
   chitin + H2O → N-acetyl-D-glucosamine  (vacuole)
   Genes: rt4284

23. L-arabinokinase (ARAK_c), EC 2.7.1.46
   L-arabinose + ATP → ADP + beta-L-arabinose 1-phosphate + H+  (cytoplasm)
   Genes: rt4526

Genes: CDA1, CDA2, rt4385, rt6255, rt0089, CHS3, CHS2, rt0540, rt6592, rt7460, CHS1,CHS2, rt0144, rt1388, GAL1, GAL7, rt3730, GFA1, HXK2, PSA1, GNA1, PCM1, SEC53, QRI1, GAL10, UGP1, rt2528, rt2621, rt3255, rt3408, rt4171, rt4186, CTS2, rt5596, rt5734, rt6409, rt4284, rt4526, rt7050